Reaction: (Carbamothioylsulfanyl)acetic acid (MNXM165313) = rhodanine (MNXM80855) + H2O (WATER)
Not balanced or not checked.

The same reaction in each source database:
- SABIO-RK: H2O + Rhodanine = (Carbamothioylsulfanyl)acetic acid

Names: maleimide hydrolase
EC numbers: 3.5.2.16 (maleimide hydrolase)
Source identifiers: SABIO-RK 13329
MetaNetX MNXR131950
